Pathway figure: Putative role of Gsk-3 in the SARS-CoV-2 replication and COVID-19 pathogenesis.Activated Gsk-3 phosphorylate the nucleocapsid protein of SARS-CoV-2 and support viral genome replication and transcription
Paper: Glycogen synthase kinase-3: A putative target to combat severe acute respiratory syndrome coronavirus 2 (SARS-CoV-2) pandemic. Anil Kumar Rana, et al. Cytokine Growth Factor Rev. 2021 Apr;58:92-101. PMC7446622, F4
Text mining of the figure suggests these Homo sapiens genes: TIRAP, TRAF6, KEAP1, CUL3, CTNNB1, MYD88
Text mining of the figure suggests these Mus musculus genes: Tirap, Traf6, Keap1, Cul3, Ctnnb1, 106821731, Myd88

Caption: Putative role of Gsk-3 in the SARS-CoV-2 replication and COVID-19 pathogenesis.Activated Gsk-3 phosphorylate the nucleocapsid protein of SARS-CoV-2 and support viral genome replication and transcription. Simultaneously, activated Gsk-3 also phosphorylate and degrade the significant oxidative stress combating transcription factor Nrf2, resulting outburst of different reactive oxygen species. Circulating DAMPs and PAMPs bind with TLR4 and stimulate the pro-inflammatory cytokine synthesis via Myd88 dependent pathway. β-catenin is a downstream protein of Gsk-3, phosphorylate the p50 sub-unit of NfκB, altered their DNA binding ability, and suppresses inflammatory events. CREB is another transcription factor that initiates the expression of anti-inflammatory genes to overcome the disease condition. During virus infection, activate Gsk-3 degrade the β-catenin protein and phosphorylate the CREB, consequential, lost CBP binding site, and enhances pro-inflammatory cytokine synthesis, especially IL-6. LiCl and Tideglusib are the two well-known non-selective metal cation and non - ATP competitive inhibitors of Gsk-3.SARS-CoV-2: Severe acute respiratory syndrome coronavirus 2; N-protein: Nucleocapsid protein; sgmRNA: Subgenomic messenger RNA; DAMPs: Death- associated molecular pattern; oxPls: Oxidized phospholipids; TLR: Toll like receptor; Gsk-3: Glycogen synthase kinase; Keap1: Kelch-like ECH-associated protein 1; Nrf2: nuclear factor erythroid 2–related factor 2; Cul3: Cullin 3; CREB: cAMP response element-binding protein; CBP: CREB binding proteins; ARE: Antioxidant Response Element References; Myd88: Myeloid differentiation factor 88; IRAKs: Interleukin (IL)- 1R-associated kinase; TRAF6: Tumour necrosis factor receptor associated factor 6; TAK1: Transforming growth factor-β (TGF-β)-activated kinase 1; IκB: Inhibitor of kappa B; TIRAP: TIR-domain-containing adaptor protein; LiCl: Lithium chloride.
